SLC35D3 (Homo sapiens): relations recorded in Comparative Toxicogenomics Database
Pathway Commons computed the links between genes from records about chemicals. Many just mean that two genes share a chemical or a treatment in the cited papers.

SLC35D3 has its expression controlled by NOG [PMID 27188386].
SLC35D3 is affected by 2-methylcholine [PMID 21179406]; S-(1,2-dichlorovinyl)-L-cysteine [PMID 35811015]; aflatoxin B1 [PMID 27153756]; belinostat [PMID 26272509, 27188386]; benzo[a]pyrene [PMID 27901495]; butanal [PMID 26079696]; cadmium atom [PMID 31738976]; dorsomorphin [PMID 27188386]; entinostat [PMID 26272509, 27188386]; lipopolysaccharide [PMID 35811015]; niclosamide [PMID 36318118]; panobinostat [PMID 27188386]; trichostatin A [PMID 24935251]; valproic acid [PMID 23179753, 24383497, 24935251, 26272509, 27188386, 28001369 and 1 more].